Reaction: L-tyrosine carboxy-lyase (tyramine-forming)
KEGG reaction R00736

Equation:
L-Tyrosine <=> Tyramine + CO2

Compounds:
CO2 (C00011, CO2)
L-Tyrosine (C00082, C9H11NO3)
Tyramine (C00483, C8H11NO)

Substrate-product pairs:
L-Tyrosine / Tyramine (RC00299)

Pathways:
Tyrosine metabolism (map00350)
Methane metabolism (map00680)
Isoquinoline alkaloid biosynthesis (map00950)
Metabolic pathways (map01100)
Biosynthesis of secondary metabolites (map01110)
Biosynthesis of cofactors (map01240)

Modules:
Methanofuran biosynthesis (M00935)
Mescaline biosynthesis, tyrosine => mescaline (M01072)

Enzymes:
tyrosine decarboxylase (EC 4.1.1.25)
aromatic-L-amino-acid decarboxylase (EC 4.1.1.28)

Orthologs:
tyrosine decarboxylase (TYDC, K01592): Arabidopsis TYRDC
aromatic-L-amino-acid/L-tryptophan decarboxylase (DDC, TDC, K01593): human DDC; Arabidopsis AAS
tyrosine decarboxylase / aspartate 1-decarboxylase (mfnA, adc, K18933)
L-tyrosine/L-DOPA decarboxylase (TYDC, K29212)

Cross-references:
RHEA: 14348
